Candidate Homo sapiens genes, from OCR of the figure and alias matching: IFNAR1, JAK1, TYK2, IRF9, IFNAR2, MTOR, IFNGR1, IFNGR2, JAK2, IRF1
Candidate Mus musculus genes, from OCR of the figure and alias matching: Ifnar1, Ifna, Jak1, Tyk2, Irf9, Stat1, Ifnar2, Stat2, 10S, Mtor, Stat3, Ifngr1, Ifngr2, Jak2, Irf1

Caption: Activation of the IFN–JAK–STAT pathway by RT and IOs. DSDBs: double-strand DNA breaks; sncRNAs: small endogenous non-coding RNAs; DAMPs: damage-associated molecular patterns; IRF1 and IRF9: IFN-regulatory factor 1 and 9; ISGs: interferon-stimulated genes; ISFG3: ISG factor 3; PTPs: protein tyrosine phosphatases; SOCS: suppressor of cytokine signaling; PIAS: protein inhibitor of activated STAT proteins.
Paper: Bridging Radiotherapy to Immunotherapy: The IFN–JAK–STAT Axis. Lewis Zhichang Shi, et al. Int J Mol Sci. 2021 Nov;22(22):12295. PMC8619591, F1
Pathway figure: Bridging Radiotherapy to Immunotherapy: The IFN–JAK–STAT Axis
